Organism: Rhodobacter capsulatus (Rhodopseudomonas capsulata)

Member: Bacteriochlorophyllide-a dehydrogenase, gene bchC, UniProt P0CY54, EC 1.1.1.396
  3-devinyl-3-(1-hydroxyethyl)chlorophyllide a + NAD(+) => 3-acetyl-3-devinylchlorophyllide a + NADH + H(+) [RHEA:48764] PMID:30908616
  3-deacetyl-3-(1-hydroxyethyl)bacteriochlorophyllide a + NAD(+) => bacteriochlorophyllide a + NADH + H(+) [RHEA:19733] PMID:30908616
  Function: Dehydrogenase involved in the biosynthesis of bacteriochlorophyll a (PubMed:30908616). It is involved, together with BchF, BchX, BchY and BchZ, in the conversion of chlorophyllide a to bacteriochlorophyllide a (By similarity). The enzymes can act in multiple orders, resulting in the formation of different intermediates (By similarity). BchC catalyzes the oxidation of a hydroxyl group on ring A of bacteriochlorophyllide a biosynthesis intermediates, converting it to an oxo group (By similarity). It can act on two different intermediates, 3-devinyl-3-(1-hydroxyethyl)chlorophyllide a and 3-deacetyl-3-(1-hydroxyethyl)bacteriochlorophyllide a (PubMed:30908616).
  Evidence for the pathway: curator inference (PMID:2555268)
Member: Light-independent protochlorophyllide reductase iron-sulfur ATP-binding protein, gene bchL, UniProt P0CY53, EC 1.3.7.7
  chlorophyllide a + oxidized 2[4Fe-4S]-[ferredoxin] + 2 ADP + 2 phosphate = protochlorophyllide a + reduced 2[4Fe-4S]-[ferredoxin] + 2 ATP + 2 H2O [RHEA:28202]
  Cofactors: [4Fe-4S] cluster
  Function: Component of the dark-operative protochlorophyllide reductase (DPOR) that uses Mg-ATP and reduced ferredoxin to reduce ring D of protochlorophyllide (Pchlide) to form chlorophyllide a (Chlide). This reaction is light-independent. The L component serves as a unique electron donor to the NB-component of the complex, and binds Mg-ATP.
  Evidence for the pathway: by sequence model
Member: Magnesium-protoporphyrin O-methyltransferase, gene bchM, UniProt P26236, EC 2.1.1.11
  Mg-protoporphyrin IX + S-adenosyl-L-methionine = Mg-protoporphyrin IX 13-monomethyl ester + S-adenosyl-L-homocysteine [RHEA:17809]
Member: Magnesium-chelatase 30 kDa subunit, gene bchO, UniProt P26174, EC 6.6.1.1
  protoporphyrin IX + Mg(2+) + ATP + H2O = Mg-protoporphyrin IX + ADP + phosphate + 3 H(+) [RHEA:13961]

Pathway: bacteriochlorophyll biosynthesis (light-independent) (porphyrin-containing compound metabolism) in Rhodobacter capsulatus (Rhodopseudomonas capsulata).
